Biosynthetic pathway leading to H2S production from L- and D-cysteine
Reactive sulfur species and their significance in health and disease. Małgorzata Iciek, et al. Biosci Rep. 2022 Sep 30;42(9):BSR20221006. PMC9484011, F2

L-cysteine is synthesized endogenously from methionine. It is converted to L-homocysteine that reacts with L-serine forming cystathionine in the reaction catalyzed by CBS. Cystathionine is then cleaved by CSE to L-cysteine and L-homoserine. L-cysteine is a substrate for reactions leading to H2S generation presented in . L-cysteine can be also a substrate for CAT, which results in the formation of 3-MP. The latter compound is a substrate for MST that temporarily creates a persulfide form and then H2S is released under the influence of reducing agents: Trxred or DHLA. The pathway of H2S synthesis from D-cysteine exists mainly in peroxisomes, where DAO converts it to 3-MP.

Automatic matches of the figure's words to Homo sapiens gene names (unchecked): CBS, CAT, DAO
Automatic matches of the figure's words to Mus musculus gene names (unchecked): Cbs, H2-S, Cat, Dao
